Most other tissues
Organism: Homo sapiens
Source: UniProt tissue, tissue

Members (5):
1. KCNMB1, MBOAT4, RGS16, SLC2A8, SLC9A6